Organism: Homo sapiens

Regulation collected from pathway and interaction resources:
1. IL5 (Interleukin-5) acts on [this complex] [CellChatDB, CellPhoneDB, DLRP, Guide2Pharma, HPMR, ICELLNET; PMID 10880230, 11748263, 1732409, 7721873, 1833065]

Intercellular roles and location: cell surface, extracellular, plasma membrane, plasma membrane transmembrane, receptor, transmembrane

Target: CSF2RB+IL5RA
Identifier: complex of P32927_Q01344